Organism: Homo sapiens

Regulation collected from pathway and interaction resources:
1. CSNK2A1 (Casein kinase II subunit alpha) activates [this gene product] [HPRD, PhosphoPoint, PhosphoSite, SIGNOR, iPTMnet; PMID 16325853]
2. HOXA9 (Homeobox protein Hox-A9) induces transcription of [this gene product] [ExTRI, TRRUST, DoRothEA confidence D; PMID 23028966]
3. Phosphorylation at Ser106 by CSNK2A1 [HPRD, KEA, PhosphoSite, SIGNOR; PMID 16325853]

Intercellular roles and location: intracellular

Target: SHOX
Identifier: O15266
Protein name: Short stature homeobox protein